Compound: 7(1)-Hydroxychlorophyllide a
KEGG compound C16540

Properties
Formula: C35H34MgN4O6
Exact mass: 630.2329
Mol weight: 630.97

Reactions
Chlorophyllide + Oxygen + NADPH + H+ <=> 7(1)-Hydroxychlorophyllide a + H2O + NADP+ (R08203, EC 1.14.13.122)
7(1)-Hydroxychlorophyllide a + Oxygen + NADPH + H+ <=> Chlorophyllide b + 2 H2O + NADP+ (R08204, EC 1.14.13.122)
7(1)-Hydroxychlorophyllide a + NAD+ <=> Chlorophyllide b + NADH + H+ (R08914, EC 1.1.1.294)
7(1)-Hydroxychlorophyllide a + NADP+ <=> Chlorophyllide b + NADPH + H+ (R08915, EC 1.1.1.294)
7(1)-Hydroxychlorophyllide a <=> Chlorophyllide (R09066)

Pathways
Porphyrin metabolism (map00860)
Metabolic pathways (map01100)
Biosynthesis of secondary metabolites (map01110)

Cross-references
PubChem: 51090869
